Text mining of the figure suggests these Homo sapiens genes: LPO, SIRT1, PGC, SIRT3
Text mining of the figure suggests these Mus musculus genes: Lpo, Sirt1, Pgc, Sirt3

Caption: Pre-treatment of rats with melatonin (10 mg/kg bw) prior to ISO treatment (25 mg/kg bw) prevented occurrence of myocardial infarction and averted mitochondrial dysfunction caused by ISO mediated oxidative stress. Melatonin prevented ISO induced changes in mitochondrial LPO, PCO, GSH,GPX,GR, Kreb's cycle enzyme activity along with preventing the release of inflammatory cytokines thereby checking mitochondrial oxidative stress. Melatonin was also shown to inhibit ISO induced oxidative stress mediated increase in NFκβ by stimulating SIRT1 release which in turn activated the downstream cascade of PGC 1α and SIRT3 signalling. Activated or upregulated SIRT3 signals MnSOD production which ultimately was shown to improve the GSH/GSSG ratio which could effectively prevent mitochondrial oxidative stress to prevent cell death and necrosis. Activation of PGC 1α and SIRT3 is also known to prevent mitochondrial dysfunction and furthermore upregulation of PGC 1α promotes mitochondrial biogenesis. The red arrows indicate the effect of ISO treatment alone and the green arrows indicate the effect of melatonin pretreatment before ISO treatment.
Paper: Activation of SIRT1/PGC 1α/SIRT3 pathway by melatonin provides protection against mitochondrial dysfunction in isoproterenol induced myocardial injury. Shamreen Naaz, et al. Heliyon. 2020 Oct;6(10):e05159. PMC7567935, F15
Pathway figure: Pre-treatment of rats with melatonin (10 mg/kg bw) prior to ISO treatment (25 mg/kg bw) prevented occurrence of myocardial infarction and averted mitochondrial dysfunction caused by ISO mediated oxidative stress
